Ortholog: arginine decarboxylase
KEGG ortholog K01585
Symbol: speA
EC: 4.1.1.19

Reactions catalysed:
L-Arginine <=> Agmatine + CO2 (R00566)

Pathways:
Arginine and proline metabolism (map00330)
Metabolic pathways (map01100)
Biosynthesis of secondary metabolites (map01110)

Modules:
Polyamine biosynthesis, arginine => agmatine => putrescine => spermidine (M00133)

Functional classification:
Enzymes > 4. Lyases > 4.1  Carbon-carbon lyases > 4.1.1  Carboxy-lyases > 4.1.1.19  arginine decarboxylase

Genes in model organisms:
Escherichia coli K-12 MG1655: speA
Bacillus subtilis subsp. subtilis 168: speA
Pseudomonas aeruginosa PAO1: speA
Synechocystis sp. PCC 6803: speA

Cross-references:
COG: COG1166
GO: 0008792

References:
Moore RC and Boyle SM. Nucleotide sequence and analysis of the speA gene encoding biosynthetic arginine decarboxylase in Escherichia coli. J Bacteriol 172:4631-40 (1990) PMID:2198270
